Curated chemical-gene interactions, Comparative Toxicogenomics Database
Organism: Sus scrofa

Effects on cell and tissue processes:
- [deoxynivalenol affects regulation of cellular metabolic process] which results in decreased abundance of the compound, in Intestinal Mucosa, Cell Line (PMID 35307453)

Compound: docosahexaenoic acid monoacylglyceride (MeSH C575982)
